Organism: Pseudomonas putida (strain W619)

Sub-pathway: GMP from XMP (L-Gln route)
Step 1 of 1: GMP synthase [glutamine-hydrolyzing], gene guaA (PputW619_4193), UniProt B1JDH6, EC 6.3.5.2
  XMP + L-glutamine + ATP + H2O = GMP + L-glutamate + AMP + diphosphate + 2 H(+) [RHEA:11680]
  Evidence for the pathway: by sequence model

Pathway: GMP biosynthesis (purine metabolism) in Pseudomonas putida (strain W619).
